EC 2.3.1.305: acyl-[acyl-carrier protein]--UDP-2-acetamido-3-amino-2,3-dideoxy-alpha-D-glucopyranose N-acyltransferase

Reaction catalysed:
- UDP-2-acetamido-3-amino-2,3-dideoxy-alpha-D-glucopyranose + a (3R)-hydroxyacyl-[ACP] = a UDP-2-acetamido-3-{[(3R)-3-hydroxyacyl]amino}-2,3-dideoxy-alpha-D-glucopyranose + holo-[ACP] + H(+)
Comments:
- The enzyme is found in bacterial species whose lipid A contains 2,3-diamino-2,3-dideoxy-D-glucopyranose.
- Some enzymes, such as that from Leptospira interrogans, are highly specific for 2,3-diamino-2,3-dideoxy-D-glucopyranose, while others, such as the enzyme from Acidithiobacillus ferrooxidans, are also able to accept UDP-N-acetyl-alpha-D-glucosamine (cf. EC 2.3.1.129).
- The enzymes from different organisms also differ in their specificity for the acyl donor. The enzyme from L. interrogans is highly specific for (3R)-3-hydroxydodecanoyl-[acyl-carrier protein], while that from Mesorhizobium loti functions almost equally well with 10-, 12-, and 14-carbon 3-hydroxyacyl-[acyl-carrier protein]s.
Class: Transferases (EC 2.-.-.-) > Acyltransferases (EC 2.3.-.-) > Transferring groups other than amino-acyl groups (EC 2.3.1.-)
Rhea reactions: UDP-2-acetamido-3-amino-2,3-dideoxy-alpha-D-glucopyranose + a (3R)-hydroxyacyl-[ACP] = a UDP-2-acetamido-3-{[(3R)-3-hydroxyacyl]amino}-2,3-dideoxy-alpha-D-glucopyranose + holo-[ACP] + H(+) (RHEA:69472)
